EC 2.4.1.289: N-acetylglucosaminyl-diphospho-decaprenol L-rhamnosyltransferase

Reaction catalysed:
- N-acetyl-alpha-D-glucosaminyl-1-diphospho-trans,octa-cis-decaprenol + dTDP-beta-L-rhamnose = alpha-L-rhamnosyl-(1->3)-N-acetyl-alpha-D-glucosaminyl-diphospho-trans,octa-cis-decaprenol + dTDP + H(+)
Comments:
- Isolated from Mycobacterium smegmatis and Mycobacterium tuberculosis.
- The enzyme catalyzes the addition of a rhamnosyl unit to N-acetyl-alpha-D-glucosaminyl-diphospho-trans,octacis-decaprenol, completing the synthesis of the linkage unit that attaches the arabinogalactan moiety to the peptidoglycan moiety in Mycobacterial cell wall.
Class: Transferases (EC 2.-.-.-) > Glycosyltransferases (EC 2.4.-.-) > Hexosyltransferases (EC 2.4.1.-)
Rhea reactions: N-acetyl-alpha-D-glucosaminyl-1-diphospho-trans,octa-cis-decaprenol + dTDP-beta-L-rhamnose = alpha-L-rhamnosyl-(1->3)-N-acetyl-alpha-D-glucosaminyl-diphospho-trans,octa-cis-decaprenol + dTDP + H(+) (RHEA:34487)
Cofactors recorded on its proteins: Mn(2+) (2), Mg(2+) (2)

Swiss-Prot proteins (2 in 2 organisms):
- Mycobacterium tuberculosis (strain ATCC 25618 / H37Rv): wbbL (P9WMY3)
- Mycobacterium tuberculosis (strain CDC 1551 / Oshkosh): wbbL (P9WMY2)
